Candidate Homo sapiens genes, from OCR of the figure and alias matching: ACSS2, ALDH1A1, RDH11, RDH10, LRAT, CYP1B1, SCAP, IGF1

Caption: Pathways that convert acetate to cholesterol or oleoyl-CoA and retinaldehyde to RA or retinyl esters. All processes are inhibited in Cyp1b1-/- pups (KO) (). Srebp2/cholesterol pathway genes and Aldh1a1 show no effect of GVAD in WT pups. The Srebp-1/oleoyl-CoA pathway genes show losses with GVAD treatment of WT pups. The retinaldehyde is formed in the liver from β-carotene by Bco1. The reductase, Rdh11, which regenerates retinol, follows the Srebp1 pattern. This step, followed by Lrat, generates retinyl esters in stellate cells. Aldh1a1 is the major means to convert retininaldehyde to RA (A). Distinctive Cyp1b1 –retinol partnerships for Srebp1 and Srebp2 during stimulations by Igf1. Inhibition Pathway (I): Cyp1b1 removes/metabolizes the mediator of an inhibitory pathway, which becomes active in Cyp1b1-/- pups. Retinol supports this inhibitory pathway, leading to stimulation with GVAD in Cyp1b1-/- pups, but no effect in WT, where Cyp1b1 removes the mediator. Activator Pathway (A): Retinol stimulates an Activator Pathway that leads to the suppression by GVAD in WT pups. A contribution of Cyp1b1 to activation is possible, but Cyp1b1-/- Activator losses cannot be distinguished from enhancement of the Inhibitor Pathway. TORC1 activation and Insig inhibition control the Scap-Srebp complex that is suppressed by cholesterol (CH) (B).
Paper: Cyp1b1 directs Srebp-mediated cholesterol and retinoid synthesis in perinatal liver; Association with retinoic acid activity during fetal development. Meghan Maguire, et al. PLoS One. 2020;15(2):e0228436. PMC7004353, F9
Pathway figure: Cyp1b1 directs Srebp-mediated cholesterol and retinoid synthesis in perinatal liver; Association with retinoic acid activity during fetal development
